EC 2.3.1.42, glycerone-phosphate O-acyltransferase (SABIO-RK enzyme)
Other names: acyl-CoA:glycerone-phosphate O-acyltransferase; dihydroxyacetone phosphate acyltransferase
Class: Transferases > Acyltransferases > Acyltransferases

Reactions measured:
- Glycerone phosphate + Acyl-CoA <-> Coenzyme A + Acylglycerone phosphate
- Glycerone phosphate + Palmitoyl-CoA <-> Coenzyme A + Palmitoylglycerone phosphate